Curated chemical-gene interactions, Comparative Toxicogenomics Database
Organism: Homo sapiens

Interactions in context:
- CYP2C8 protein results in increased metabolism of the compound (PMID 12464242)

Compound: zopiclone (MeSH C515050)
